Pathway: dimethylallyl diphosphate biosynthesis
Organism: Salmonella heidelberg (strain SL476)

Class: Isoprenoid biosynthesis

Sub-pathway: dimethylallyl diphosphate from (2E)-4-hydroxy-3-methylbutenyl diphosphate
Step 1 of 1: 4-hydroxy-3-methylbut-2-enyl diphosphate reductase, gene ispH (SeHA_C0053), UniProt B4TIE9, EC 1.17.7.4
  isopentenyl diphosphate + 2 oxidized [2Fe-2S]-[ferredoxin] + H2O = (2E)-4-hydroxy-3-methylbut-2-enyl diphosphate + 2 reduced [2Fe-2S]-[ferredoxin] + 2 H(+) [RHEA:24488]
  dimethylallyl diphosphate + 2 oxidized [2Fe-2S]-[ferredoxin] + H2O = (2E)-4-hydroxy-3-methylbut-2-enyl diphosphate + 2 reduced [2Fe-2S]-[ferredoxin] + 2 H(+) [RHEA:24825]
  Cofactors: [4Fe-4S] cluster
  Function: Catalyzes the conversion of 1-hydroxy-2-methyl-2-(E)-butenyl 4-diphosphate (HMBPP) into a mixture of isopentenyl diphosphate (IPP) and dimethylallyl diphosphate (DMAPP). Acts in the terminal step of the DOXP/MEP pathway for isoprenoid precursor biosynthesis.
  Evidence for the pathway: by sequence model

Sub-pathway: dimethylallyl diphosphate from isopentenyl diphosphate
Step 1 of 1: Isopentenyl-diphosphate Delta-isomerase, gene idi (SeHA_C3270), UniProt B4TGV9, EC 5.3.3.2
  isopentenyl diphosphate = dimethylallyl diphosphate [RHEA:23284]
  Cofactors: Mg(2+), Mn(2+)
  Location: Cytoplasm
  Evidence for the pathway: by sequence model
